ATPases
Class: enzyme

Members:
ATPase family AAA domain containing 2: ATAD2 (ATPase family AAA domain containing 2)
ATPase family AAA domain containing 2B: ATAD2B (ATPase family AAA domain containing 2B)